Violacein biosynthesis in Chromobacterium violaceum (strain ATCC 12472 / DSM 30191 / JCM 1249 / CCUG 213 / NBRC 12614 / NCIMB 9131 / NCTC 9757 / MK)

Class: Pigment biosynthesis

Member: Flavin-dependent L-tryptophan oxidase VioA, gene vioA (CV_3274), UniProt Q9S3V1, EC 1.4.3.23
  L-tryptophan + O2 = 2-iminio-3-(indol-3-yl)propanoate + H2O2 [RHEA:49024] PMID:27466367
  7-chloro-L-tryptophan + O2 = 3-(7-chloroindol-3-yl)-2-iminopropanoate + H2O2 [RHEA:27302] PMID:27466367
  Cofactors: FAD, Mg(2+)
Member: 2-imino-3-(indol-3-yl)propanoate dimerase, gene vioB (CV_3273), UniProt Q9S3V0, EC 1.21.98.-, 1.11.1.6
  2 H2O2 = O2 + 2 H2O [RHEA:20309] PMID:17176066, PMID:17925955
  2 2-iminio-3-(indol-3-yl)propanoate + H2O2 = indole-3-pyruvate imine dimer + 2 H2O [RHEA:51036] PMID:17176066, PMID:17925955
  Function: Catalyzes the hydrogen peroxide-dependent dimerization of two L-tryptophan-derived molecules (imine form of indole 3-pyruvate (IPA)), to form an uncharacterized product suggested to be indole-3-pyruvate imine dimer that can spontaneously convert into dichlorochromopyrrolate (CPA). The uncharacterized product is the substrate of VioE.
Member: Violacein synthase, gene vioC (CV_3272), UniProt Q9S3U9, EC 1.14.13.224
  protoviolaceinate + NADPH + O2 + H(+) = violaceinate + NADP(+) + H2O [RHEA:49120] PMID:17176066, PMID:17925955
  protoviolaceinate + NADH + O2 + H(+) = violaceinate + NAD(+) + H2O [RHEA:49652] PMID:17176066, PMID:17925955
  protodeoxyviolaceinate + NADPH + O2 + H(+) = deoxyviolaceinate + NADP(+) + H2O [RHEA:49116] PMID:17176066, PMID:17925955
  protodeoxyviolaceinate + NADH + O2 + H(+) = deoxyviolaceinate + NAD(+) + H2O [RHEA:49668] PMID:17176066, PMID:17925955
  Cofactors: FAD
  Function: Catalyzes the hydroxylation of the 16-position of protoviolaceinate and protodeoxyviolaceinate to form violacein and deoxyviolacein, respectively.
Member: Protodeoxyviolaceinate monooxygenase, gene vioD (CV_3271), UniProt Q9S3U8, EC 1.14.13.217
  protodeoxyviolaceinate + NADH + O2 + H(+) = protoviolaceinate + NAD(+) + H2O [RHEA:49372] PMID:17176066, PMID:17925955
  protodeoxyviolaceinate + NADPH + O2 + H(+) = protoviolaceinate + NADP(+) + H2O [RHEA:49124] PMID:17176066, PMID:17925955
  Cofactors: FAD
